SynGO synapse annotation of Rplp0
Organism: Rattus norvegicus
Type: Gene Ontology causal activity model
Rationale: 14/5/2018 Pim rule: NAS_CPLX_2 rationale: Polyribosomes are present in dendritic spines (PMID:12165474, electron microscopy). The ribosome is the central holoenzyme in the process of "translation (GO:0006412)". RLA0 is a generally accepted constituent of the ribosome that together with other ribosomal subunits contributes to the intrinsic activity of the ribosomal complex.. No functions of RLA0 are known independent from the ribosomal complex. Inference to term "translation (GO:0006412)" occurs_in "postsynapse (GO:0098794:)" is trivial. C_ref CC: PMID:12165474 (dendritic spine head) P_inf CC: SynGO ID #617 P_inf CC additional: - Bayes et al.(2012), PMID:23071613, TableS1, prep:psd - Collins et al.(2006), PMID:16635246, consensus, prep:psd - Distler et al.(2014), PMID:25211037, Table S1, prep:synapse Complex membership: RLA0 protein is a fixed member of the 60S ribosomal subunit complex. - Shown in crystal structure (PMID:28138070, see Fig.1, name: uL10) - GO annotations to "structural constituent of ribosome (GO:0003735)" (ISO and IEA). Experimental description: "In brief, in the original method, forebrains of 30 days old untreated rats were homogenized in homogenization buffer ..". P. 988

Annotated activities:
1. activity of Rplp0 [PMID 14532281]
   part of: translation at postsynapse [PMID 14532281]

Gene products: Rplp0